CTF18 (SGD:S000004683)
Organism: Saccharomyces cerevisiae S288C
Type: Gene Ontology causal activity model

Annotated activities:
- CTF18 acts in mitotic sister chromatid cohesion [PMID 11389843]
- CTF18 acts in maintenance of DNA trinucleotide repeats [PMID 21347277]
- CTF18 acts in double-strand break repair via homologous recombination [PMID 17636314]
- CTF18 acts in DNA replication initiation [PMID 20980819]
Other statements:
- CTF18 (contributes to DNA clamp loader activity) [PMID 32277910]
- CTF18 (located in mitochondrion) [PMID 14576278]
- CTF18 (located in nuclear replication fork) [PMID 16962805]
- CTF18 (part of Ctf18 RFC-like complex) [PMID 11389843]